# Diethazine
KEGG drug group DG01921

Members
  D07823  Diethazine (INN)
  D02603  Diethazine hydrochloride
